# lipoyl synthase (Lipoyl synthase, lipA, UniProt P60716)

Organism: Escherichia coli K-12
EC: 2.8.1.8

## Function
Involved in catalytic activity. Catalyzes the radical-mediated insertion of two sulfur atoms into the C-6 and C-8 positions of the octanoyl moiety bound to the lipoyl domains of lipoate-dependent enzymes, thereby converting the octanoylated domains into lipoylated derivatives. Free octanoate is not a substrate for lipA.

## Reactions catalysed
Octanoyl-[acyl-carrier protein]  + 2 a sulfur donor + 2 S-Adenosylmethionine => Lipoyl-ACP + 2 L-Methionine + 5'-Deoxyadenosine
Protein N6-(octanoyl)lysine + 2 a sulfur donor + 2 S-Adenosylmethionine => Protein N6-(lipoyl)lysine + 2 L-Methionine + 2 5'-Deoxyadenosine
a [lipoyl-carrier protein] N6-octanoyl-L-lysine + 2 S-Adenosylmethionine + 2 a sulfurated [sulfur carrier]  + 2 Reduced ferredoxin => Protein N6-(lipoyl)lysine + 2 5'-Deoxyadenosine + 2 L-Methionine + 2 an unsulfurated [sulfur carrier] + 2 Oxidized ferredoxin